AMP biosynthesis via salvage pathway in Mesomycoplasma hyopneumoniae (strain J / ATCC 25934 / NCTC 10110) (Mycoplasma hyopneumoniae)

Class: Purine metabolism

Sub-pathway: AMP from ADP
Step 1 of 1: Adenylate kinase, gene adk (MHJ_0170), UniProt Q4AAG0, EC 2.7.4.3
  AMP + ATP = 2 ADP [RHEA:12973]
  Location: Cytoplasm
  Function: Catalyzes the reversible transfer of the terminal phosphate group between ATP and AMP. Plays an important role in cellular energy homeostasis and in adenine nucleotide metabolism.
  Evidence for the pathway: by sequence model

Sub-pathway: AMP from adenine
Step 1 of 1: Adenine phosphoribosyltransferase, gene apt (MHJ_0110), UniProt Q4AAL9, EC 2.4.2.7
  AMP + diphosphate = 5-phospho-alpha-D-ribose 1-diphosphate + adenine [RHEA:16609]
  Location: Cytoplasm
  Evidence for the pathway: by sequence model
